Organism: Homo sapiens

Regulation collected from pathway and interaction resources:
- Binding partners, no direction known: EMC3 [HINT, IntAct; PMID 22119785, 26496610, 32439656, 32459176, 33236988, 33961781, 35271311, 37196677, 37199759, 38517390]; EMC8 [HINT, HPRD, HuRI, IntAct, SPIKE; PMID 22119785, 26496610, 32439656, 33236988, 33961781, 35271311, 37196677, 37199759, 38517390, 16189514, 30021884, 32296183, 17145710]; EMC9 [HINT, HPRD, HuRI, IntAct; PMID 22119785, 32439656, 32459176, 33961781, 35271311, 16189514, 25416956, 32296183]; MMGT1 [HINT, IntAct; PMID 22119785, 26496610, 32439656, 33236988, 33961781, 35271311, 37196677, 37199759, 38517390]

Intercellular roles and location: intracellular

Target: EMC2
Identifier: Q15006
Protein name: ER membrane protein complex subunit 2